An enzyme

## Reaction
- ATP + L-glutamate + tRNAGlu = AMP + diphosphate + L-glutamyl-tRNAGlu

## Reactions in KEGG
- tRNA(Glu) + L-Glutamate + ATP <=> L-Glutamyl-tRNA(Glu) + Diphosphate + AMP (R05578)

## Substrates
- ATP; L-glutamate; tRNA(Glu)

## Products
- AMP; diphosphate; L-glutamyl-tRNA(Glu)

## Pathways
- Porphyrin metabolism (map00860)
- Aminoacyl-tRNA biosynthesis (map00970)
- Metabolic pathways (map01100)
- Biosynthesis of secondary metabolites (map01110)
- Microbial metabolism in diverse environments (map01120)

The enzyme described above: glutamate---tRNA ligase
EC 6.1.1.17
Class: Ligases > Forming carbon-oxygen bonds > Ligases forming aminoacyl-tRNA and related compounds
Systematic name: L-glutamate:tRNAGlu ligase (AMP-forming)
Also called: glutamyl-tRNA synthetase; glutamyl-transfer ribonucleate synthetase; glutamyl-transfer RNA synthetase; glutamyl-transfer ribonucleic acid synthetase; glutamate-tRNA synthetase; glutamic acid translase

## Orthologs
- bifunctional glutamyl/prolyl-tRNA synthetase (EPRS, K14163): human EPRS1
- glutamyl-tRNA synthetase (EARS, gltX, K01885): human EARS2; budding yeast GUS1, MSE1; Arabidopsis AT5G26710, ERS; E. coli gltX

## History
- EC 6.1.1.17 created 1972

## References
- RAVEL JM et al. GLUTAMYL AND GLUTAMINYL RIBONUCLEIC ACID SYNTHETASES OF ESCHERICHIA COLI W. SEPARATION, PROPERTIES, AND STIMULATION OF ADENOSINE TRIPHOSPHATE-PYROPHOSPHATE EXCHANGE BY ACCEPTOR RIBONUCLEIC ACID. J Biol Chem 240:432-8 (1965) PMID:14253448
